preaustinoid A + 2 2-oxoglutarate + 2 O2 = berkeleytrione + 2 succinate + 2 CO2 + H2O
Rhea reaction RHEA:65192

Left side:
- preaustinoid A: CHEBI:69023; formula C26H36O6, charge 0; SMILES C=C1[C@@]2(C)C[C@H]3[C@]4(C)CCC(=O)C(C)(C)[C@H]4CC[C@]3(C)[C@]1(C(=O)OC)C(=O)[C@@](C)(O)C2=O
- 2 x 2-oxoglutarate [2-oxoglutarate(2−)]: CHEBI:16810; formula C5H4O5, charge -2; SMILES O=C([O-])CCC(=O)C(=O)[O-]
- 2 x O2 [dioxygen]: CHEBI:15379; formula O2, charge 0; SMILES O=O
Right side:
- berkeleytrione: CHEBI:69022; formula C26H34O7, charge 0; SMILES C=C1[C@@]2(C)C[C@H]3[C@@]4(C)C(=CC[C@]3(C)[C@]1(C(=O)OC)C(=O)[C@@](C)(O)C2=O)C(C)(C)C(=O)C[C@H]4O
- H2O [water]: CHEBI:15377; formula H2O, charge 0; SMILES O
- 2 x succinate [succinate(2−)]: CHEBI:30031; formula C4H4O4, charge -2; SMILES O=C([O-])CCC(=O)[O-]
- 2 x CO2 [carbon dioxide]: CHEBI:16526; formula CO2, charge 0; SMILES O=C=O
Reaction SMILES (left to right): [H][C@@]12C[C@]3(C)C(=C)[C@@](C(=O)OC)(C(=O)[C@@](C)(O)C3=O)[C@@]1(C)CC[C@]1([H])C(C)(C)C(=O)CC[C@@]21C.O=C([O-])CCC(=O)C(=O)[O-].O=C([O-])CCC(=O)C(=O)[O-].O=O.O=O>>[H][C@@]12C[C@]3(C)C(=C)[C@@](C(=O)OC)(C(=O)[C@@](C)(O)C3=O)[C@@]1(C)CC=C1C(C)(C)C(=O)C[C@@H](O)[C@]12C.O=C([O-])CCC(=O)[O-].O=C([O-])CCC(=O)[O-].O=C=O.O=C=O.[H]O[H]
Status: approved, chemically balanced.

Enzymes curated in Swiss-Prot (1 proteins, 1 organisms):
- Penicillium brasilianum: prhA, Multifunctional dioxygenase prhA (A0A1E1FFL0; physiological direction left-to-right; experimental; PMID:27602587)

Literature: PMID:27602587
